MNXR160289: Phosphatidate phosphatase(16:0/20:4(5Z,8Z,11Z,14Z))

Reaction: 1,2-Diacyl-sn-glycerol(16:0/20:4(5Z,8Z,11Z,14Z)) (MNXM1091516) + phosphate (MNXM9) = 1-hexadecanoyl-2-5,8,11,14-eicosatetraenoyl-sn-glycerol-3-phosphate (MNXM1093530) + H2O (WATER)
Not balanced or not checked.
Compounds:
- 1,2-Diacyl-sn-glycerol(16:0/20:4(5Z,8Z,11Z,14Z)) (MNXM1091516; biggM:12dgr160204n6)
- phosphate (MNXM9; chebi:43474), HO4P, charge -2, SMILES [H]OP(=O)([O-])[O-]
- 1-hexadecanoyl-2-5,8,11,14-eicosatetraenoyl-sn-glycerol-3-phosphate (MNXM1093530; biggM:pa160204n6)
- H2O (WATER; mnx:WATER), H2O, charge 0, SMILES [H]O[H]

The same reaction in each source database:
- BiGG PAPA_PALM_ARA_c (Phosphatidate phosphatase(16:0/20:4(5Z,8Z,11Z,14Z))): Phosphate + 1,2-Diacyl-sn-glycerol(16:0/20:4(5Z,8Z,11Z,14Z)) = H2O H2O + 1-hexadecanoyl-2-5,8,11,14-eicosatetraenoyl-sn-glycerol-3-phosphate
